Organism: Bordetella bronchiseptica (strain ATCC BAA-588 / NCTC 13252 / RB50) (Alcaligenes bronchisepticus)

Member: Elongation factor P, gene efp (BB1840), UniProt Q7WLA9
  Location: Cytoplasm
  Function: Involved in peptide bond synthesis. Stimulates efficient translation and peptide-bond synthesis on native or reconstituted 70S ribosomes in vitro. Probably functions indirectly by altering the affinity of the ribosome for aminoacyl-tRNA, thus increasing their reactivity as acceptors for peptidyl transferase.
  Evidence for the pathway: by sequence model

Pathway: polypeptide chain elongation (protein biosynthesis) in Bordetella bronchiseptica (strain ATCC BAA-588 / NCTC 13252 / RB50) (Alcaligenes bronchisepticus).
